Remodeling of arginine metabolism pathway of yeast Saccharomyces cerevisiae upon heat stress
Heat Stress-Induced Metabolic Remodeling in Saccharomyces cerevisiae. Daqiang Pan, et al. Metabolites. 2019 Nov;9(11):266. PMC6918159, F7

Remodeling of arginine metabolism pathway of yeast Saccharomyces cerevisiae upon heat stress. All labeled metabolites are shown in blue, while nonlabeled in red. The detectable metabolites are highlighted in bold text. Black arrow indicates the flux of a pathway, while grey arrow a putative pathway. Dash arrows indicate inactive pathways.
